Lercanidipine
KEGG drug group DG00326

Class
- Cardiovascular agent
- DG01575  Calcium channel blocker
- DG03231  Antihypertensive
- DG01928  Dihydropyridine calcium channel blocker
- Metabolizing enzyme substrate
- DG01633  CYP3A/CYP3A4 substrate

Members
- D08111  Lercanidipine (INN)
- D01849  Lercanidipine hydrochloride (JAN/USAN)

Comment
- ATC code: C08CA13
